Protein: GSDME (gasdermin E)
Species: Homo sapiens
Database: PhosphoSitePlus regulatory sites
Protein type: Tumor suppressor
UniProt: O60443

Modified sites with a known effect (1):
- T6 phosphorylation: __MFAKAtRNFLREV | domain Gasdermin | function: protein stabilization; molecular association, regulation; intracellular localization; protein conformation; activity, inhibited | process: apoptosis, inhibited; signaling pathway regulation | protein binding: DFNA5 (disrupted); CASP3 (disrupted) | PMID 30976076; 37460805
